Molecular mechanisms of exercise contributing to tissue regeneration
Molecular mechanisms of exercise contributing to tissue regeneration. Jibao Chen, et al. Signal Transduct Target Ther. 2022;7:383. PMC9709153, F5

AMPK/SIRT1/PGC-1α signaling pathway. Exercise changes the energy status, consuming a large amount of ATP, which elevates AMP-to-ATP ratio. Consequently, AMPK/SIRT1/PGC-1α signaling pathway is activated. PGC-1α is very important in the anabolic process of exercise-induced response. PGC-1α and PPAR/ERR form co-transcriptional complexes that initiate the overexpression of target genes, thereby promoting tissue regeneration and repair, including neurogenesis, myogenesis, and osteogenesis. Created with BioRender
